A KEGG ortholog group

[Pathways]
* Cadherin signaling (map04519)

[Functional classification]
* KEGG Orthology (KO) > Brite Hierarchies > Protein families: signaling and cellular processes > Cell adhesion molecules
* Cell adhesion molecules > Cadherins > Protocadherins

This ortholog is protocadherin beta.
KEGG ortholog K16494
Symbol: PCDHB

[Genes in model organisms]
* Homo sapiens (human): PCDHB5, PCDHB1, PCDHB15, PCDHB14, PCDHB13, PCDHB12, PCDHB11, PCDHB10, PCDHB9, PCDHB8, PCDHB7, PCDHB6, PCDHB4, PCDHB3, PCDHB2, PCDHB16
* Mus musculus (house mouse): Pcdhb1, Pcdhb2, Pcdhb3, Pcdhb4, Pcdhb5, Pcdhb6, Pcdhb7, Pcdhb8, Pcdhb9, Pcdhb10, Pcdhb11, Pcdhb12, Pcdhb13, Pcdhb14, Pcdhb15, Pcdhb16, Pcdhb17, Pcdhb18, Pcdhb19, Pcdhb20, Pcdhb21, Pcdhb22
* Rattus norvegicus (rat): Pcdhb15, Pcdhb13, Pcdhb16, Pcdhb12, Pcdhb16l, Pcdhb14, Pcdhb11, Pcdhb10, Pcdhb7, Pcdhb6, Pcdhb5, Pcdhb4, Pcdhb3, Pcdhb22, Pcdhb21, Pcdhb1, Pcdhb2, Pcdhb17, Pcdhb19, Pcdhb8, Pcdhb9, Pcdhb20
* Danio rerio (zebrafish): 110440084, pcdh1g5

[References]
* Wu Q and Maniatis T. A striking organization of a large family of human neural cadherin-like cell adhesion genes. Cell 97:779-90 (1999) PMID:10380929
* Vanhalst K et al. The human and murine protocadherin-beta one-exon gene families show high evolutionary conservation, despite the difference in gene number. FEBS Lett 495:120-5 (2001) PMID:11322959
